A KEGG ortholog group

Functional classification:
  KEGG Orthology (KO) > Brite Hierarchies > Protein families: metabolism > Cytochrome P450
  Cytochrome P450 > Cytochrome P450, animal type > CYP33 family

The ortholog described above: cytochrome P450 family 33
KEGG ortholog K17955
Symbol: CYP33

Genes in model organisms:
  Caenorhabditis elegans (nematode): cyp-33A1, cyp-33B1, cyp-33C2, cyp-33C1, cyp-33E1, cyp-33C9, cyp-33C7, cyp-33C5, cyp-33C3, cyp-33C6, cyp-33E2, cyp-33C4, cyp-33D1, cyp-33C8, cyp-33D3, cyp-33C11, cyp-33C12

References:
  Nelson DR. Metazoan cytochrome P450 evolution. Comp Biochem Physiol C Pharmacol Toxicol Endocrinol 121:15-22 (1998) PMID:9972448
